Nadofaragene firadenovec (USAN/INN)
KEGG drug D12531
Also called: Nadofaragene firadenovec-vncg; Adstiladrin (TN)

## Properties
  Type: Gene therapy product

## Efficacy
  Antineoplastic

## Diseases
  Bladder cancer

## Targets
  IFNA2

## Pathways of the targets
  Pathways in cancer (hsa05200)

## Classification
  Anatomical Therapeutic Chemical (ATC) classification > L ANTINEOPLASTIC AND IMMUNOMODULATING AGENTS > L01 ANTINEOPLASTIC AGENTS > L01X OTHER ANTINEOPLASTIC AGENTS > L01XL Antineoplastic cell and gene therapy > L01XL10 Nadofaragene firadenovec
  Target-based classification of drugs > Signaling molecules and receptors > Cytokines > Interferons > IFNA2
  New drug approvals in the USA [br08319.html] > Cellular and gene therapy products
  New drug approvals in the USA, Europe and Japan [br08328.html] > Approval dates by FDA, EMA and PMDA

## Comment
  Recombinant adenovirus serotype 5 vector containing a transgene encoding the human interferon alfa-2bTreatment of non-muscle-invasive bladder cancer resistant to Bacille Calmette-Guerin (BCG)
  ATC code: L01XL10
  Product: D12531<US>

## Cross-references
  CAS: 1823059-12-6
  PubChem: 497620944
